RHEA:81595: N(5)-dimethylallyl-FMNH2 = prenylated FMNH2

Participants:
- N(5)-dimethylallyl-FMNH2 [N5-dimethylallyl-FMNH2(2−)]: CHEBI:231955; formula C22H29N4O9P, charge -2; SMILES CC(C)=CCN1c2cc(C)c(C)cc2N(C[C@H](O)[C@H](O)[C@H](O)COP(=O)([O-])[O-])c2[nH]c(=O)[nH]c(=O)c21
- prenylated FMNH2 [prenyl-FMNH2(2−)]: CHEBI:87467; formula C22H29N4O9P, charge -2; SMILES Cc1cc2c3c(c1C)C(C)(C)CCN3C1C(=O)NC(=O)N=C1N2C[C@H](O)[C@H](O)[C@H](O)COP(=O)([O-])[O-]
Reaction SMILES (left to right): CC(C)=CCN1C2=CC(C)=C(C)C=C2N(C[C@H](O)[C@H](O)[C@H](O)COP(=O)([O-])[O-])C2=C1C(=O)NC(=O)N2>>CC1=C(C)C2=C3C(=C1)N(C[C@H](O)[C@H](O)[C@H](O)COP(=O)([O-])[O-])C1=NC(=O)NC(=O)C1N3CCC2(C)C
Status: approved, chemically balanced.
Comment: RHEA:81595 part of RHEA:37743

Literature: PMID:39231435
